Pathway figure: Role of SFP1 in the Regulation of Candida albicans Biofilm Formation
Paper: Role of SFP1 in the Regulation of Candida albicans Biofilm Formation. Hsueh-Fen Chen, et al. PLoS One. 2015;10(6):e0129903. PMC4472802, F8

Caption: Sfp1 is related to the Tor1 signaling pathway and plays a role in the induction of RP and Ribi gene expression. Moreover, during the regulation of adhesin gene expression and biofilm formation, the small GTPase Rhb1 coordinates with Tor1 to function upstream of Sfp1, while the transcription factors Bcr1 and Efg1 function downstream of Sfp1.
